Amphotericin B
organism not stated, Comparative Toxicogenomics Database, MeSH D000666

Amphotericin B binds to protein alternative form:
- APP, INS (PMID 12755626)

Interactions in context:
- TLR1 affects the susceptibility to Amphotericin B (PMID 18466103)
- TLR2 affects the susceptibility to Amphotericin B (PMID 18466103)

Effects on cell and tissue processes:
- Amphotericin B results in decreased cell chemotaxis, in Neutrophils (PMID 2261511)
- Pentoxifylline inhibits the reaction [Amphotericin B results in decreased cell chemotaxis], in Neutrophils (PMID 2261511)
- Amphotericin B results in increased cell death, in Erythrocytes (PMID 19710541)
- [Amphotericin B co-treated with CAT co-treated with Ibuprofen] promotes the reaction [Mitogens results in increased cell population proliferation], in T-Lymphocytes (PMID 10760945)
- Amphotericin B inhibits the reaction [Mitogens results in increased cell population proliferation], in T-Lymphocytes (PMID 10760945)
- CAT inhibits the reaction [Amphotericin B inhibits the reaction [Mitogens results in increased cell population proliferation]], in T-Lymphocytes (PMID 10760945)
- Ibuprofen inhibits the reaction [Amphotericin B inhibits the reaction [Mitogens results in increased cell population proliferation]], in T-Lymphocytes (PMID 10760945)
- Mercaptoethanol inhibits the reaction [Amphotericin B inhibits the reaction [Mitogens results in increased cell population proliferation]], in T-Lymphocytes (PMID 10760945)
